Pathway figure: Overcoming resistance to targeted therapy with immunotherapy and combination therapy for metastatic melanoma
Paper: Overcoming resistance to targeted therapy with immunotherapy and combination therapy for metastatic melanoma. Hilary R. Keller, et al. Oncotarget. 2017 Sep 26;8(43):75675-75686. PMC5650456, F1
Automatic matches of the figure's words to Homo sapiens gene names (unchecked): LAG3, TGFA, NGF, EGF, KIT, CEACAM1, CD86, CD80, EGFR, NRAS, BRAF, BCL2, MITF
Automatic matches of the figure's words to Mus musculus gene names (unchecked): Lag3, Tgfa, Ngf, Egf, Kit, Ceacam1, Cd86, Cd80, Egfr, Nras, Braf, Bcl2, Mitf

Caption: Immune inhibitory receptors and their ligands are paired as shown. Neurotrophins and nerve growth factors (NGF) bind to CD271 (p75NTR), whose expression can be induced under conditions of stress, resulting in downstream signaling pathways promoting survival, dedifferentiation, tumorigenesis, plasticity, metastasis, and the suppression of T cell activation. Transforming growth factor-α (TGFα), epidermal growth factor (EGF), and KIT ligand (stem cell factor or STEEL) can bind to a receptor tyrosine kinase (RTK), such as the EGF receptor (EGFR) or KIT receptor (c-KIT receptor or CD117). This promotes the activation of either the MAPK pathway or PI3K/AKT pathway. Kinase inhibitors can induce mutations in components of either pathway, as shown by green arrows. These induced mutations then promote the activation of downstream signaling, bypassing the targeted inhibition and resulting in the phosphorylation of microphthalmia-associated transcription factor (MITF). Expression of MITF leads to differentiation and pigmentation (via tyrosinase activity) as well as the proliferation and survival of melanocytes (through the upregulation of Bcl2). Activation of these pathways also promotes invasion and metastasis in melanoma tumor cells. Tim3 (HAVCR2) forms a heterodimer with CEACAM1 (carcinoembryonic antigen-related cell adhesion molecule) inducing T cell inhibition, and also binds its ligand, Galectin 9 to then suppress T helper cell type 1 (Th1) function and induce cell death.
